docosapentaenoyl-CoA (cpd28756) in ModelSEED biochemistry

formula C43H64N7O17P3S, charge 0, mass 1075.997

Formed in:
- 2 H+ + docosapentaenoyl-2-enoyl-CoA <=> docosapentaenoyl-CoA (rxn28228, EC 1.3.1.-)
Consumed in:
- H2O + docosapentaenoyl-CoA <=> CoA + H+ + Docosapentaenoic acid (rxn28229, EC 3.1.2.14)